# Bevacizumab Action Pathway (SMP0000420, PW000236)

Organism: Homo sapiens
Category: Metabolite Pathway / Drug Action

## Regulation
Inhibition (-): Vascular endothelial growth factor A (VEGFA) [Extracellular Space]; Bevacizumab inhibition of Vascular endothelial growth factor A; Bevacizumab [Extracellular Space]
Activation (+): Vascular endothelial growth factor receptor 2 (KDR) [Cell Membrane]; Vascular endothelial growth factor A (VEGFA) [Extracellular Space]; Vascular endothelial growth factor A Activation of Vascular endothelial growth factor receptor 2
Activation (+): Vascular endothelial growth factor A (VEGFA) [Extracellular Space]; Vascular endothelial growth factor receptor 1 (FLT1) [Cell Membrane]; Vascular endothelial growth factor A Activation of Vascular endothelial growth factor receptor 1

## Linked pathways
Bevacizumab inhibition of Vascular endothelial growth factor A; Vascular endothelial growth factor A Activation of Vascular endothelial growth factor receptor 2; Vascular endothelial growth factor A Activation of Vascular endothelial growth factor receptor 1

## Proteins
Vascular endothelial growth factor receptor 1 (FLT1, P17948); Vascular endothelial growth factor A (VEGFA, P15692); Bevacizumab; Vascular endothelial growth factor receptor 2 (KDR, P35968)

## Summary
Bevacizumab is a humanized anti-VEGF monoclonal antibody used in the treatment of cancer. Cancer cells tend to overexpress VEGF, which stimulates angiogenesis, facilitating cancer growth and metastasis. The majority of VEGF’s effects are mediated through its binding to the VEGFR-2 receptor on endothelial cell surfaces. Upon binding, the receptor autophosphorylates and initiates a signalling cascade, starting with the activation of CSK. CSK phosphorylates Raf-1, which subsequently phosphorylates MAP kinase kinase, which phosphorylates MAP kinase. The activated MAP kinase enters the nucleus and stimulates the expression of angiogenic factors resulting in increased cell proliferation, migration, permeability, invasion, and survival. Binding of VEGF to VEGFR-2 also activates phospholipase C PIP2 into DAG and IP3. DAG may be involved in the activation of Raf-1 leading to angiogenesis, while IP3 activates PI3K and triggers calcium release from the endoplasmic reticulum. This ultimately leads to the activation of nitric oxide synthase and the production of nitric oxide, which stimulates vasodilation and increases vascular permeability. In cancer, VEGF has also been shown to bind to the VEGFR-1 receptor. However, its effects on angiogenesis are unclear at the moment. There are some evidence to show that VEGFR-1 may cross-talk with VEGFR-2 and initiate the signalling cascades described above. Bevacizumab exerts its effect by binding to extracellular VEGF and preventing its binding to receptors on the endothelial cell surfaces. This in turns inhibits the MAP and IP3 and supresses angiogenesis.

## References
PMID 15585754, PMID 16842197, PMID 2479986, PMID 2479987, PMID 1711045, PMID 1417831, PMID 7929439, PMID 9160888, PMID 2158038, PMID 8248162, PMID 10471394